Enzyme: cholesterol 24-hydroxylase
EC 1.14.14.25
Class: Oxidoreductases > Acting on paired donors, with incorporation or reduction of molecular oxygen > With reduced flavin or flavoprotein as one donor, and incorporation of one atom of oxygen into the other donor
Systematic name: cholesterol,NADPH---hemoprotein reductase:oxygen oxidoreductase (24-hydroxylating)
Also called: cholesterol 24-monooxygenase; CYP46; CYP46A1; cholesterol 24S-hydroxylase; cytochrome P450 46A1

[Reaction]
- cholesterol + [reduced NADPH---hemoprotein reductase] + O2 = (24S)-cholest-5-ene-3beta,24-diol + [oxidized NADPH---hemoprotein reductase] + H2O

[Reactions in KEGG]
- Cholesterol + [Reduced NADPH---hemoprotein reductase] + Oxygen <=> Cerebrosterol + [Oxidized NADPH---hemoprotein reductase] + H2O (R07207)

[Substrates]
- cholesterol; [reduced NADPH---hemoprotein reductase]; O2

[Products]
- (24S)-cholest-5-ene-3beta,24-diol; [oxidized NADPH---hemoprotein reductase]; H2O

[Pathways]
- Primary bile acid biosynthesis (map00120)

[Comment]
- A P-450 heme-thiolate protein. The enzyme can also produce 25-hydroxycholesterol. In addition, it can further hydroxylate the product to 24,25-dihydroxycholesterol and 24,27-dihydroxycholesterol [2]. This reaction is the first step in the enzymic degradation of cholesterol in the brain as hydroxycholesterol can pass the blood---brain barrier whereas cholesterol cannot [3]. The direct electron donor to the enzyme is EC 1.6.2.4, NADPH---hemoprotein reductase [3].

[Orthologs]
- cholesterol 24-hydroxylase (CYP46A1, K07440): human CYP46A1

[History]
- EC 1.14.14.25 created 2005 as EC 1.14.13.98, transferred 2016 to EC 1.14.14.25

[References]
- Lund EG et al. cDNA cloning of cholesterol 24-hydroxylase, a mediator of cholesterol homeostasis in the brain. Proc Natl Acad Sci U S A 96:7238-43 (1999) PMID:10377398
- Bogdanovic N et al. On the turnover of brain cholesterol in patients with Alzheimer's disease. Abnormal induction of the cholesterol-catabolic enzyme CYP46 in glial cells. Neurosci Lett 314:45-8 (2001) PMID:11698143
- Mast N et al. Broad substrate specificity of human cytochrome P450 46A1 which initiates cholesterol degradation in the brain. Biochemistry 42:14284-92 (2003) PMID:14640697
- Lund EG et al. Knockout of the cholesterol 24-hydroxylase gene in mice reveals a brain-specific mechanism of cholesterol turnover. J Biol Chem 278:22980-8 (2003) PMID:12686551
- Russell DW. The enzymes, regulation, and genetics of bile acid synthesis. Annu Rev Biochem 72:137-74 (2003) PMID:12543708
